Pathway figure: Abnormal miRNA levels are commonly observed during CRC development
Paper: RNA-based therapies for colorectal cancer: targeting the β-catenin pathway via microbiota -modulated miRNAs. Rajkumar Prabhakaran, et al. Front Mol Biosci. 2026 Jan 27;12(NA). PMC12887592, F2
Possible Homo sapiens genes, matched automatically to the figure's text: EGFR, IRS1, MIR9-2, APC, PDCD4, DNMT3A, PIK3CA, SPRY2, ZEB1

Caption: Abnormal miRNA levels are commonly observed during CRC development. The schematic depicts (upregulated; downregulated) miRNAs and pathways modulated by miRNAs at ordered tumor stage progression. In CRC (upper panel), aberrant expression of specific miRNAs, including miR-17-92, miR-92, miR-135, and miR-21, advances the progression of normal epithelium to carcinoma by modulating pathways that target APC, PDCD4, and SPRY2. In contrast, downregulated miRNAs, including miR-145, miR-126, and miR-200, modulate pathways targeting EGFR, IRS-1, p53, and ZEB1, thereby promoting metastasis. The dotted arrows indicate the trajectory of ordered tumorigenesis from normal to invasive/metastatic (https://www.kegg.jp/pathway/map05206)
